CCDC50 (coiled-coil domain containing 50)
Homo sapiens, PhosphoSitePlus regulatory sites

Protein type: Inhibitor
UniProt: Q8IVM0

Modified sites with a known effect (5):
- Y145 phosphorylation: RAYADSYyYEDGGMK | function: molecular association, regulation | protein binding: EGFR (induced) | note: inhibits the down-regulation of EGFR | PMID 16803894
- Y146 phosphorylation: AYADSYYyEDGGMKP | function: molecular association, regulation | protein binding: EGFR (induced) | note: inhibits the down-regulation of EGFR | PMID 16803894
- Y217 phosphorylation: MAEEKKAyKKAKERE | function: phosphorylation | process: apoptosis, inhibited; cell growth, altered | note: ;  inhibits NF-kB activity; inhibits phosphorylation of IKKbeta through TNFalpha | PMID 19059208
- Y279 phosphorylation: TDGEDADyTHFTNQQ | function: phosphorylation | process: apoptosis, inhibited; cell growth, altered | note: ;  inhibits NF-kB activity; inhibits phosphorylation of IKKbeta through TNFalpha | PMID 19059208
- Y304 phosphorylation: SSHKGFHyKH_____ | function: phosphorylation | process: apoptosis, inhibited; cell growth, altered | note: ;  inhibits NF-kB activity; inhibits phosphorylation of IKKbeta through TNFalpha | PMID 19059208
